Pathway figure: Signaling pathways of neutrophil necroptosis
Paper: Necroptosis and neutrophil-associated disorders. Xiaoliang Wang, et al. Cell Death Dis. 2018 Feb;9(2):111. PMC5833577, Fig. 3
Possible Homo sapiens genes, matched automatically to the figure's text: TNF, TRADD, RIPK3, RIPK1, MLKL, FADD

Caption: Neutrophil necroptosis triggered by various stimuli, including TNF, adhesion receptors, MSU crystals or phagocytosis of S. aureus. TNF-induced mouse neutrophil necroptosis is dependent on a RIPK1-RIPK3-MLKL signaling pathway. Ligation of adhesion receptors, including CD44, CD11b, CD18, and CD15, can induce a human neutrophil necroptosis involving the RIPK3 – MLKL - p38 MAPK - PI3K axis, in which all of these molecular components are prerequisite for generation of ROS induced by NADPH oxidase, and subsequent necroptosis. However, how the RIPK3-MLKL complex activates p38 MAPK requires further investigation and confirmation in other cell types. MSU crystal-induced neutrophil necroptosis is triggered by ROS production which further activates RIPK1-RIPK3-MLKL and subsequent cell death. The mechanism of ROS production by MSU exposure remains to be investigated. Phagocytosis of S. aureus can also trigger RIPK3-dependent regulated necrosis in human neutrophils
